Automatic matches of the figure's words to Homo sapiens gene names (unchecked): ARG1, CXCL12, IL16, STAT3, PDK1, BNIP3, LDHA, EGFR, MTOR, SIRPA, CD47, CCL2, CCL5

Caption: Diagram of the innate immunosuppression in hypoxic TME. Hypoxia induces the production of VEGF, EGFR, CCL2, CCL5, CSF-1 and other stimulators, leading to the recruitment and aggregation of TAMs. Oncostatin M, succinate, eotaxin and GM-CSF polarize M1 macrophages into M2 macrophages which demonstrate tumor-supporting and immunosuppressive functions. Hypoxia strongly up-regulates the expression of REDD1, it could inhibit mTOR to promote abnormal angiogenesis. HIF-1 directly up-regulates CD47, making breast cancer cells escape from macrophage-mediated phagocytosis through CD47-SIRPα axis. Hypoxia up-regulates GPER in CAFs, which is involved in the control of IL1R1, IL-β and VEGF, resulting angiogenesis and invasion of breast cancer cells. Hypoxia damages the cytotoxicity of NK cells by reducing the phosphorylation levels of ERK and STAT3. While Under 1.5% PO2, the ERK/STAT3 pathway reprograms preactivated NK cells through HIF-1α stabilization and higher expression of its target genes BNIP3, PDK1, VEGF, PKM2, LDHA to restore the cytotoxicity of NK cell. HIF-1a increases the expression of miR-210 in MDSC, regulating Arg1 Cxcl12 and IL16 to enhance immunosuppression of MDSC. Also, HIF-1a up-regulates VISTA in MDSCs mediating T cell inhibition.
Paper: Conducive target range of breast cancer: Hypoxic tumor microenvironment. Wen Cheng, et al. Front Oncol. 2022;12:978276. PMC9550190, F1
Pathway figure: Conducive target range of breast cancer: Hypoxic tumor microenvironment
